Complex: U4/U6.U5 tri-small nuclear ribonucleoprotein complex
Organism: Saccharomyces cerevisiae S288C
Complex Portal accession: CPX-25
Also called: U4/U6 x U5 snRNP complex; U4/U6.U5 tri-small nuclear ribonucleoprotein complex

Non-coding RNA containing complex that is involved in mRNA splicing. The U4/U6 x U5 tri-snRNP complex binds to the pre-spliceosome complex to form the pre-activation complex. The spliceosome is a highly dynamic structure, assembled by sequential binding and release of the small nuclear RNAs and protein factors which removes intronic sequence from pre-mRNA.

Gene Ontology: U4/U6 x U5 tri-snRNP complex (GO:0046540); nucleus (GO:0005634); mRNA splicing, via spliceosome (GO:0000398); spliceosomal complex (GO:0005681)

Components:
1. PRP6 (Pre-mRNA-splicing factor 6, UniProt P19735)
2. PRP4 (U4/U6 small nuclear ribonucleoprotein PRP4, UniProt P20053)
3. PRP28 (Pre-mRNA-splicing ATP-dependent RNA helicase PRP28, UniProt P23394)
4. BRR2 (Pre-mRNA-splicing helicase BRR2, UniProt P32639)
5. PRP8 (Pre-mRNA-splicing factor 8, UniProt P33334)
6. SNU114 (Pre-mRNA-splicing factor SNU114, UniProt P36048)
7. LSM2 (LSM complex subunit LSM2, UniProt P38203)
8. SPP381 (Pre-mRNA-splicing factor SPP381, UniProt P38282)
9. SNU13 (13 kDa ribonucleoprotein-associated protein, UniProt P39990)
10. SMB1 (Small nuclear ribonucleoprotein-associated protein B, UniProt P40018)
11. LSM4 (LSM complex subunit LSM4, UniProt P40070)
12. LSM5 (LSM complex subunit LSM5, UniProt P40089)
13. SMX2 (Small nuclear ribonucleoprotein G, UniProt P40204)
14. SMD3 (Small nuclear ribonucleoprotein Sm D3, UniProt P43321)
15. SAD1 (Pre-mRNA-splicing factor SAD1, UniProt P43589)
16. LSM8 (LSM2-LSM8 complex subunit LSM8, UniProt P47093)
17. PRP31 (Pre-mRNA-processing factor 31, UniProt P49704)
18. LSM7 (LSM complex subunit LSM7, UniProt P53905)
19. SMX3 (Small nuclear ribonucleoprotein F, UniProt P54999)
20. LSM3 (LSM complex subunit LSM3, UniProt P57743)
21. PRP38 (Pre-mRNA-splicing factor 38, UniProt Q00723)
22. SMD1 (Small nuclear ribonucleoprotein Sm D1, UniProt Q02260)
23. PRP3 (U4/U6 small nuclear ribonucleoprotein PRP3, UniProt Q03338)
24. SMD2 (Small nuclear ribonucleoprotein Sm D2, UniProt Q06217)
25. LSM6 (LSM complex subunit LSM6, UniProt Q06406)
26. DIB1 (Spliceosomal protein DIB1, UniProt Q06819)
27. SME1 (Small nuclear ribonucleoprotein E, UniProt Q12330)
28. SNU23 (23 kDa U4/U6.U5 small nuclear ribonucleoprotein component, UniProt Q12368)
29. SNU66 (66 kDa U4/U6.U5 small nuclear ribonucleoprotein component, UniProt Q12420)
30. RNA URS00001143F5_559292
31. RNA URS0000514318_559292
32. RNA URS000053F313_559292
33. RNA URS00006184A9_559292

Evidence: biological system reconstruction evidence based on inference from background scientific knowledge used in manual assertion (ECO:0005547)
References: PMID 22762203, PMID 19941820, PMID 11804584